Organism: Escherichia coli O9:H4 (strain HS)

Sub-pathway: protoheme from protoporphyrin-IX
Step 1 of 1: Ferrochelatase, gene hemH (EcHS_A0552), UniProt A7ZXD3, EC 4.98.1.1
  heme b + 2 H(+) = protoporphyrin IX + Fe(2+) [RHEA:22584]
  Location: Cytoplasm
  Evidence for the pathway: by sequence model

Pathway: protoheme biosynthesis (porphyrin-containing compound metabolism) in Escherichia coli O9:H4 (strain HS).
